Pathogenesis of kidney disease in systemic lupus erythematosus
Pathogenesis of kidney disease in systemic lupus erythematosus. Harini Bagavant, et al. Curr Opin Rheumatol. ;21(5):489-494. PMC2841319, F1

PDGF, platelet-derived growth factor.

Automatic matches of the figure's words to Homo sapiens gene names (unchecked): SMAD4, EGR1, CD44, PLG
